Defective SLC5A2 causes renal glucosuria (GLYS1)

Organism: Homo sapiens
Source: Reactome R-HSA-5658208

The human gene SLC5A2 encodes a sodium-dependent glucose transporter (SGLT2), expressed in many tissues but primarily in the kidney, specifically S1 and S2 proximal tubule segments. It is a low affinity, high capacity transporter of glucose across the apical membrane, with co-transport of Na+ ions in a 1:1 ratio and is the main transporter of glucose in the kidney, responsible for approximately 98% of glucose reabsorption (reaminder by SGLT1). Defects in SLC5A2 are the cause of renal glucosuria (GLYS1; MIM:233100), an autosomal recessive renal tubular disorder characterised by glucosuria in the absence of both hyperglycemia and generalized proximal tubular dysfunction. Establishing definite genotype–phenotype correlations for GLYS1 is made difficult by variable expression of SLC5A2 and because other genes may have an impact on overall renal glucose resorption. Drugs that inhibit SLC5A2 are used to treat type 2 diabetes (T2D). The strategy to reduce hyperglycemia in T2D is to target renal glucose reabsorption by inhibiting SLC5A2 (Santer & Calado 2010, Calado et al. 2011).
Evidence (PubMed): 19965550, 21358700

Part of: SLC transporter disorders

Steps:

(1) Defective SLC5A2 does not cotransport Glc and Na+ from extracellular region to cytosol
Failed reaction: it does not take place, and no products form. Normal inputs: Na+ + Glc
Location: extracellular region
Defective catalyst: SLC5A2 mutants [plasma membrane], lacking its normal D-glucose:sodium symporter activity
The human gene SLC5A2 encodes a sodium-dependent glucose transporter (SGLT2), expressed in many tissues but primarily in the kidney, specifically S1 and S2 proximal tubule segments. It is a low affinity, high capacity transporter of glucose across the apical membrane, with co-transport of Na+ ions in a 1:1 ratio and is the main transporter of glucose in the kidney, responsible for approximately 98% of glucose reabsorption (reaminder by SGLT1). Defects in SLC5A2 are the cause of renal glucosuria (GLYS1; MIM:233100), an autosomal recessive renal tubular disorder characterised by glucosuria in the absence of both hyperglycemia and generalized proximal tubular dysfunction. Mutations that cause GLYS1 include W440*, Q167fs*186, N654S and R479G (van den Heuvel et al. 2002, Calado et al. 2004, Yu et al. 2011).
Where:
  Glc = D-glucopyranose
  SLC5A2 mutants = any of SLC5A2 N654S, SLC5A2 Q167fs*20, SLC5A2 R479G, SLC5A2 W440*
  SLC5A2 Q167fs*20: with Replacement of residues 167 to 185 by RRLWAGTSMPPSSRFWASP
Evidence (PubMed): 14614622, 21165652, 12436245

Participating genes (1): SLC5A2